EC 3.2.2.6: ADP-ribosyl cyclase/cyclic ADP-ribose hydrolase

Other names: NAD(+) nucleosidase; NADase; NAD hydrolase; nicotinamide adenine dinucleotide nucleosidase
Class: Hydrolases (EC 3.-.-.-) > Glycosylases (EC 3.2.-.-) > Hydrolyzing N-glycosyl compounds (EC 3.2.2.-)
Reaction catalysed:
- NAD(+) + H2O = ADP-D-ribose + nicotinamide + H(+)
Rhea reactions: NAD(+) + H2O = ADP-D-ribose + nicotinamide + H(+) (RHEA:16301)
Comments:
- This multiunctional enzyme catalyzes both the synthesis and hydrolysis of cyclic ADP-ribose, a calcium messenger that can mobilize intracellular Ca(2+) stores and activate Ca(2+) influx to regulate a wide range of physiological processes.
- In addition, the enzyme also catalyzes EC 2.4.99.20.
- It is also able to act on beta-nicotinamide D-ribonucleotide. cf. EC 3.2.2.5.

Swiss-Prot proteins (96 in 33 organisms):
- Acinetobacter baumannii (strain 1295743): J512_3302 (A0A009IHW8)
- Actinoplanes sp. (strain ATCC 31044 / CBS 674.73 / SE50/110): ACPL_3149 (G8SD34)
- Aplysia kurodai (Kuroda's sea hare): Q27312
- Arabidopsis thaliana (Mouse-ear cress): ADR2 (Q9C7X0), CHL1 (Q9LUJ8), CHS1 (F4I902), CSA1 (F4KIF3), DSC1 (Q9SZ66), DSC2 (F4JWM0), LAZ5 (O48573), PP2A5 (Q9C5Q9), PP2A6 (Q9FHE8), PP2A8 (Q9FHE9), RBA1 (F4HT77), RLM1A (F4I594), RLM1B (Q9CAK1), RLM3 (Q9FT77), RPP1 (F4J339), RPP2A (F4JT78), RPP2B (F4JT80), At4g19520 (F4JT82), At4g19530 (O49471), RPP4 (F4JNA9), RPP5 (F4JNB7), RPS4B (Q9FHF0), RPS4 (Q9SCX6), RPS4 (Q9SCX7), RPS4 (C4B7M7), RPS4 (Q9XGM3), RPS6 (F4KHH8), RPS6 (P0DKH6), SNC1 (O23530), TAO1 (Q9FI14), TIK (Q0WSX8), PVA14 (Q9SYC9), VICTR (F4KHI3), At4g11170 (O82500)
- Bacillus subtilis (strain 168): yddK (P96648)
- Brachypodium distachyon (Purple false brome) (Trachynia distachya): BRADI_1g24377v3 (I1GTC2)
- Brucella abortus (strain 2308): btp1 (Q2YPC4)
- Brucella melitensis biotype 1 (strain ATCC 23456 / CCUG 17765 / NCTC 10094 / 16M): tcpB (Q8YF53)
- Brucella melitensis biotype 2 (strain ATCC 23457): tcpB (C0RGW8)
- Caenorhabditis elegans: tir-1 (Q86DA5)
- Danio rerio (Zebrafish) (Brachydanio rerio): il1rapl1a (B6ZK76), il1rapl1b (B6ZK77), sarm1 (F1QWA8)
- Dictyostelium discoideum (Social amoeba): tirA (Q54HT1)
- Drosophila melanogaster (Fruit fly): Sarm (Q6IDD9)
- Enterococcus faecalis (strain ATCC 700802 / V583): tcpF (Q833J1)
- Escherichia coli O6:H1 (strain CFT073 / ATCC 700928 / UPEC): TcpC (A0A0H2V8B5)
- Homo sapiens (Human): BST1 (Q10588), CD38 (P28907), IL18RAP (O95256), IL18R1 (Q13478), IL1RAP (Q9NPH3), IL1R1 (P14778), IL1RL1 (Q01638), IL1RL2 (Q9HB29), IL1RAPL1 (Q9NZN1), IL1RAPL2 (Q9NP60), SARM1 (Q6SZW1)
- Linum usitatissimum (Flax) (Linum humile): L6 (Q40253)
- Macaca fascicularis (Crab-eating macaque) (Cynomolgus monkey): CD38 (Q5VAN0)
- Macaca mulatta (Rhesus macaque): IL1RAP (P59822)
- Magallana gigas (Pacific oyster) (Crassostrea gigas): P0DUE1
- Methanobrevibacter olleyae: tcpO (A0A1I4KS07)
- Mus musculus (Mouse): Bst1 (Q64277), Cd38 (P56528), Il18rap (Q9Z2B1), Il18r1 (Q61098), Il1rap (Q61730), Il1r1 (P13504), Il1rl1 (P14719), Il1rl2 (Q9ERS7), Il1rapl1 (P59823), Il1rapl2 (Q9ERS6), Sarm1 (Q6PDS3)
- Nicotiana benthamiana: ROQ1 (A0A290U7C4)
- Nicotiana glutinosa (Tobacco): N (Q40392)
- Oryctolagus cuniculus (Rabbit): CD38 (Q9MZ03)
- Pan troglodytes (Chimpanzee): IL1RAPL1 (P60029)
- Paracoccus denitrificans (strain Pd 1222): Pden_0113 (A1AY86)
- Pongo pygmaeus (Bornean orangutan): IL1RAPL1 (Q7YQL9)
- Rattus norvegicus (Rat): Bst1 (Q63072), Cd38 (Q64244), Il1rap (Q63621), Il1r1 (Q02955), Il1rl1 (Q62611), Il1rl2 (Q62929), Il1rapl1 (P59824), Sarm1 (D3ZUM2)
- Staphylococcus aureus (strain MSSA476): tirS (P0DTS9)
- Sus scrofa (Pig): SARM1 (I3L5V6)
- Theionarchaea archaeon (strain DG-70-1): tcpA (A0A151EH88)
- Vitis rotundifolia (Muscadine grape): RPV1 (V9M2S5), RUN1 (V9M398)
